MNXR204684: reaction in the MetaNetX namespace

Reaction: (2E)-octadecenoyl-CoA + (S)-carnitine = CoA + (9E)-octadec-9-enoylcarnitine
Mass and charge balanced.

The same reaction in each source database:
- VMH ELAIDCPT1: L-Carnitine + trans-Octadec-2-enoyl-CoA => Coenzyme A + Elaidic carnitine
- VMH ELAIDCPT2: Coenzyme A + Elaidic carnitine => L-Carnitine + trans-Octadec-2-enoyl-CoA
